Caption: (A) Tracing experiments were performed by incubating RBCs with [1,2,3-13C3]glucose, a heavy substrate that can be metabolized in RBCs through (B) the Embden-Meyerhof-Parnas (EMP) glycolytic pathway (generating isotopologue M+3) or through the pentose phosphate pathway (PPP), generating isotopologue M+2 of lactate, (C) owing to the release of the first carbon atom of heavy glucose in the form of 13CO2 at the oxidative phase reactions of the PPP. (F) Schematic overview of glucose uptake and consumption in RBC supernatants and cells, in fresh, or deglycerolized RBCs, either untreated, or treated with the superoxide generator (SOTS-1), (D) demonstrating in both RBCs and media similar glucose consumption rates. (E) Total lactate, i.e., sum of lactate isotopologues (unlabeled M+0, M+3 generated via glycolysis, or M+2 generated via the PPP), in fresh and DG RBCs, either untreated or treated with the superoxide generator (SOTS-1), demonstrating in both RBCs and media similar lactate accumulation. (G and H) Schematic overview of expected isotopologues and relative ratios of lactate, from glycolysis (EMP, M+3 isotopologue) or PPP (M+2) and relative ratios in fresh and DG RBCs, either untreated, or treated with the supoxide generator SOTS-1. (H) Fresh RBCs were characterized by significantly higher levels of supernatant–but not intracellular—M+2 lactate. Conversely, deglycerolized RBCs were characterized by faster glycolysis than fresh RBCs. Lower lactate M+2 export in deglycerolized RBCs following SOTS-1 was observed, while intracellular glycolysis to pentose phosphate pathway ratios were comparable between fresh and deglycerolized RBCs following treatment with SOTS-1. Continuous lines indicate median, while dashed lighter lines are representative of interquartile ranges, according to the color legend left. Symbols indicate p<0.05 + = fresh vs DG; & = fresh + SOTS vs DG + SOTS; * = fresh vs fresh + SOTS; # = DG vs DG + SOTS.
Paper: Red blood cell phenotype fidelity following glycerol cryopreservation optimized for research purposes. Stephen C. Rogers, et al. PLoS One. 2018;13(12):e0209201. PMC6303082, F5
Pathway figure: Red blood cell phenotype fidelity following glycerol cryopreservation optimized for research purposes
